H2-M2 (MGI:MGI:95914)
GO-CAM causal activity model. Organism: Mus musculus.

Other statements:
- H2-M2 (located in cell surface) [direct assay: PMID 15045471]